Organism: Pseudomonas entomophila L48
Source: RegPrecise 3
Regulator type: Transcription factor
Regulation mode: repressor
Size: 2 genes in 2 operons
Method: comparative genomics reconstruction; positions are relative to the first gene's start codon

Regulated operons:
- fabA. Site: AGTGCACACCTGTACTCT at -150 (score 6.2). Genes: fabA (PSEEN3622): 3-hydroxydecanoyl-[acyl-carrier-protein] dehydratase (EC 4.2.1.60).
- plsC. Site: AGTGCACACCCGTACACT at -48 (score 5.6). Genes: plsC (PSEEN1546): 1-acyl-sn-glycerol-3-phosphate acyltransferase (EC 2.3.1.51).

Regulon: DesT regulon
Biological process: Fatty acid biosynthesis
Effector: Unsaturated acyl-CoA; Unsaturated acyl-ACP
Regulator family: TetR
Regulator locus tag: PSEEN4908
Regulog: DesT - Pseudomonadaceae
